Aflatoxin B2 (cpd16550) in ModelSEED biochemistry

formula C17H14O6, charge 0, mass 314.0; SMILES COc1cc2c(c3oc(=O)c4c(c13)CCC4=O)[C@@H]1CCO[C@@H]1O2; InChIKey WWSYXEZEXMQWHT-WNWIJWBNSA-N

Synonyms: (6aR,9aS)-4-methoxy-2,3,6a,8,9,9a-hexahydrocyclopenta[c]furo[3',2':4,5]furo[2,3-h]chromene-1,11-dione; (6aR-cis)-2,3,6a,8,9,9a-hexahydro-4-methoxycyclopenta[c]furo[3',2';4,5]furo[2,3-h][1]benzopyran-1,11-dione; 2,3,6aalpha,8,9,9aalpha-hexahydro-4-methoxycyclopenta[c]furo[3',2':4,5]furo[2,3-h][1]benzopyran-1,11-dione; 2,3,6aalpha,8,9,9aalpha-hexahydro-4-methoxycyclopenta[c]furo[3',2':4,5]furo[2,3-h]chromene-1,11-dione; AFB2; Dihydroaflatoxin B1; Dihydroaflatoxine B1; aflatoxin-B(2)

KEGG C16753; MetaCyc CPD-10177; ChEBI 48209

Formed in:
- 2 NADPH + 2 O2 + 2 H+ + dihydro-O-methylsterigmatocystin => H2O + 2 NADP + CO2 + Methanol + Aflatoxin B2 (rxn25633)
- 2 NADPH + 2 O2 + 2 H+ + Dihydromethylsterigmatocystin => H2O + 2 NADP + CO2 + Methanol + Aflatoxin B2 (rxn40152)
- 2 O2 + 2 Reduced flavin + dihydro-O-methylsterigmatocystin <=> H2O + CO2 + 2 H+ + Methanol + 2 Flavin + Aflatoxin B2 (rxn45711)
- 2 O2 + Dihydromethylsterigmatocystin + 2 reduced [NADPH--hemoprotein reductase] <=> H2O + CO2 + 2 H+ + Methanol + Aflatoxin B2 + 2 oxidized [NADPH--hemoprotein reductase] (rxn50425)